MNXR195316: arylesterase

Reaction: propanoate (MNXM1094052) + H(+) (MNXM1) + butan-1-ol (MNXM3230) = butyl propanoate (MNXM119966) + H2O (WATER)
Mass and charge balanced.
Compounds:
- propanoate (MNXM1094052; chebi:17272), C3H5O2, charge -1, SMILES CCC(=O)[O-]
- H(+) (MNXM1; mnx:PROTON), H, charge 1, SMILES [H+]
- butan-1-ol (MNXM3230; chebi:28885), C4H10O, charge 0, SMILES CCCCO
- butyl propanoate (MNXM119966; chebi:89831), C7H14O2, charge 0, SMILES CCCCOC(=O)CC
- H2O (WATER; mnx:WATER), H2O, charge 0, SMILES [H]O[H]
EC numbers: 3.1.1.2 (arylesterase)

The same reaction in each source database:
- SABIO-RK 15960: H2O + Butyl propanoate = Propanoate + Butanol
